Curated chemical-gene interactions, Comparative Toxicogenomics Database
Organism: Equus caballus

Effects on cell and tissue processes:
- the compound results in increased regulation of blood pressure, in Cardiovascular System (PMID 6711945)
- the compound results in increased regulation of heart rate, in Cardiovascular System (PMID 6711945)

Compound: Morphine (MeSH D009020)
